Organism: Homo sapiens
Source: UniProt family, family

Members (4):
NFIA, NFIB, NFIC, NFIX

Category: CTF/NF-I